Olfr1312 (MGI:MGI:3031146)
GO-CAM causal activity model. Organism: Mus musculus.

Annotated activities:
- Or4f59 acts causally upstream of or within G protein-coupled receptor signaling pathway [sequence alignment: PMID 14611657]
- Or4f59 acts causally upstream of or within sensory perception of smell [sequence alignment: PMID 14611657]
- Or4f59 has olfactory receptor activity [sequence alignment: PMID 14611657]
Other statements:
- Or4f59 (located in membrane) [sequence alignment: PMID 14611657]